Pathway figure: BPix-d promotes tubulin acetylation and neurite outgrowth through a PAK/Stathmin1 signaling pathway
Paper: βPix-d promotes tubulin acetylation and neurite outgrowth through a PAK/Stathmin1 signaling pathway. Younghee Kwon, et al. PLoS One. 2020;15(4):e0230814. PMC7135283, F7

Caption: βPix-d localized around microtubules activates PAK and, in turn, the active PAK phosphorylates Stathmin1 at Ser16. Phosphorylated Stathmin1 in an inactive state releases α- and β-tubulin heterodimers for microtubule polymerization and inhibits microtubule catastrophe in neurites. In summary, βPix-d promotes microtubule stabilization and neurite outgrowth.
